Automatic matches of the figure's words to Homo sapiens gene names (unchecked): PTBP1, EIF2A, EIF4E, CTNNB1, LEF1, CCND1, MMP7, CD44, VEGFA

Caption: A mechanism of the CIRP-enhanced Wnt/β-Catenin Signaling Pathway. Abnormally increased cytoplasmic CIRP in NSCLC cells promotes CTNNB1 protein expression through post-transcriptional regulation. That is, it binds to the 5′-UTR and 3′-UTR of CTNNB1 mRNA to increase its mRNA stability and facilitate its IRES-dependent translation. The elevated CTNNB1 protein persistently activates the Wnt/β-catenin signaling pathway which results in an increase in downstream oncogene expression and promotes NSCLC progression
Paper: CIRP promotes the progression of non-small cell lung cancer through activation of Wnt/β-catenin signaling via CTNNB1. Yi Liao, et al. J Exp Clin Cancer Res. 2021;40:275. PMC8406911, F8
Pathway figure: CIRP promotes the progression of non-small cell lung cancer through activation of Wnt/Beta-catenin signaling via CTNNB1
